Pathway figure: Hairy Roots as Producers of Coumarins, Lignans, and Xanthones
Paper: Hairy Roots as Producers of Coumarins, Lignans, and Xanthones. Janusz Malarz, et al. Molecules. 2025 Sep;30(17). PMC12430439, F1
Text mining of the figure suggests these Homo sapiens genes: PAM, LRIT1, SHCBP1, TALDO1, LRSAM1, COMT

Caption: A simplified scheme of the biosynthetic pathway leading to different structural types of coumarins and the enzymes engaged in coumarin biosynthesis (key enzymes in bold): PAL, phenylalanine ammonia-lyase; TAL, tyrosine ammonia-lyase; C4H, cinnamate 4-hydroxylase; C2H, cinnamate 2-hydroxylase; C3H, p-coumarate-3-hydroxylase; 4CL, 4-coumaroyl:CoA ligase; COMT, caffeic acid O-methyl transferase; CCoAOMT, caffeoyl-CoA O-methyl transferase; F6H, feruloyl-CoA 6-hydroxylase. Umbelliferone and scopoletin are simple coumarins that are starting points in the biosynthesis of numerous derivatives with a more complex structure
